Zfp110 (zinc finger protein 110)
Mus musculus, PhosphoSitePlus regulatory sites

Protein type: C2H2-type zinc finger protein; DNA-binding; Nucleolus; Transcription factor
UniProt: Q923B3

Modified sites with a known effect (1):
- K15 ubiquitylation: TWPHESVkFEDVSLT | domain KRAB | function: intracellular localization | process: apoptosis, induced | note: nuclear localization | PMID 16252010
